SynGO synapse annotation of Exoc7
Organism: Rattus norvegicus
Type: Gene Ontology causal activity model
Rationale: Fig. 5: Endogenous Exo70 is associated to synapse junctions. The brains from 12 weeks-old rats were fractionated by differential centrifugation. Exo70 is present in ELKS2-positive, Synaptohysin-negative PSD fraction. Fig. 6: Endogenous Exo70 is found in both pre- and postsynaptic compartments: Rat hippocampal neurons were fixed at DIV 21 and immuno-stained for Exo70. Co-localization was observed with SHANK2 (post) and Bassoon (pre). No quantification. Exo70 puncta were also present without Shank2 or Bassoon colocalization. Experimental description: M&M: hippocampi were dissected from embryonic Sprague-Dawley rats (E18). Neurons were dissociated with trypsin and plated antibody; rabbit Exo70 1:1000 (Proteintech, USA)

Annotated activities:
1. activity of Exoc7 [cell fractionation, cell-based assay, confocal microscopy, immunodetection assay, qualitative western immunoblotting, super-resolution microscopy: PMID 30374940]
   occurs in: presynapse (part of hippocampal formation) [PMID 30374940]

Gene products: Exoc7